Ortholog: pyroglutamyl-peptidase 1-like protein
KEGG ortholog K28832
Symbol: PGPEP1L
EC: 3.4.19.-

Functional classification
KEGG Orthology (KO) > Brite Hierarchies > Protein families: metabolism > Peptidases and inhibitors
Peptidases and inhibitors > Cysteine peptidases > Family C15: pyroglutamyl peptidase I family

Genes in model organisms
Homo sapiens (human): PGPEP1L
Mus musculus (house mouse): Pgpep1l
Rattus norvegicus (rat): Pgpep1l

References
Ikegami K et al. Effect of expression alteration in flanking genes on phenotypes of St8sia2-deficient mice. Sci Rep 9:13634 (2019) doi:10.1038/s41598-019-50006-5
